Text mining of the figure suggests these Homo sapiens genes: FAS, BCL2, ATG5, BAK1, ATG4D

Caption: The interactions between microRNAs (miRNAs) and cell death-related proteins in drug resistant cells. Within the apoptosis cell death mechanism, proteins part of the intrinsic or extrinsic pathway can respond to miRNAs to inhibit apoptosis or reduce their regulatory signaling of apoptosis. BCL2, an anti-apoptosis gene, will gain signaling when the associated miRNAs such as miR-156, miR-15a/b, miR-16, miR-125b-5p, and miR-139-5p are lost in the drug resistant cell. The gain of BAK1 miRNA targeting through miR-125b or the gain of BIM targeting through miR-32 will lead to the same effect as well. The Fas-ligand can also be suppressed by miR-149-5p thus ending extrinsic apoptosis signaling. P53 suppression through miR-125b and miR-504 will prevent apoptosis as well. Dysregulating autophagy through increased targeting may increase drug resistance through the binding of miR-125b and miR-101 on Atg4D. miR-30a is known to inversely correlate with Beclin1 and Atg5 in leukemia cell lines, but less is known about the outcome of this interaction.
Paper: microRNAs and Acute Myeloid Leukemia Chemoresistance: A Mechanistic Overview. Martino Marco Gabra, et al. Front Oncol. 2017;7:255. PMC5674931, F4
Pathway figure: The interactions between microRNAs (miRNAs) and cell death-related proteins in drug resistant cells
